A drug

Properties:
- Formula: C12H17N2O4P
- Exact mass: 284.0926
- Mol weight: 284.25

Efficacy:
- Antidepressant, Serotonin receptor agonist

Targets:
- HTR2A

Pathways of the targets:
- Neuroactive ligand-receptor interaction (hsa04080)
- Gap junction (hsa04540)
- Serotonergic synapse (hsa04726)

Name of this drug: Psilocybin (USAN)
KEGG drug D12881
Also called: Psilocybine (INN)

Classification:
- Target-based classification of drugs > G Protein-coupled receptors > Rhodopsin family > Serotonin > HTR2A
- Narcotics and psychotropics in Japan [br08308.html] > Narcotics by Cabinet Order Article 1 (163 substances)

Comment:
- Treatment of treatment-resistant depression
- Same as: C07576

Cross-references:
- CAS: 520-52-5
- PubChem: 497621294
- PDB-CCD: X8Q[PDBj]
